Ubiquinone Biosynthesis in Escherichia coli NA114
Subsystem of iECNA114_1301, a genome-scale metabolic model of Escherichia coli NA114. It holds 1 reaction and 1 gene.
The model file names no subsystems; reactions are grouped by the subsystem or pathway that their identifiers have in BiGG, VMH, KEGG or MetaCyc, so a group may be only a fragment of its pathway.

- 2-Octaprenyl-6-methoxy-1,4-benzoquinone + S-Adenosyl-L-methionine => 2-Octaprenyl-3-methyl-6-methoxy-1,4-benzoquinone + S-Adenosyl-L-homocysteine + H+ in the cytosol. URFGTT (EC 2.1.1.163, 2.1.1.201), encoded by ubiE [ECNA114_4144].